Pathway figure: Tumor-induced CD8+ Treg cells and their potential role in tumor microenvironment
Paper: Immune regulation by CD8+ Treg cells: novel possibilities for anticancer immunotherapy. Shuping Zhang, et al. Cell Mol Immunol. 2018 Sep;15(9):805-807. PMC6203794, F1
Possible Homo sapiens genes, matched automatically to the figure's text: CTLA4, FOXP3, CD28, CD4

Caption: Tumor-induced CD8+ Treg cells and their potential role in tumor microenvironment. TGF-β1 can be released by cancer cells in the tumor microenvironment. The suppressive activity of Treg cells mainly mediated through tumor-derived exosome TGF-β1. We previously reported that TGF-β1 secreted by OC cells could generate CD8+ Treg cells by promotion of the p38 MAPK signaling pathway. Tumor microenvironment influences T-cell immune responses by altering cellular metabolism. mTORC1 regulates glucose metabolism in CD8+ Treg cells’ differentiation through regulating the expression of HIF1α. Treg cells use different strategies to inhibit target cells within the tumor mass. Among the surface molecules expressed by CD8+ Treg cells, CD25, CD122, CD28, CTLA-4 and Foxp3 have a well-demonstrated role in promoting tumor progression. Treg cells secrete several immune-modulatory cytokines (TGF-β, IL-10, TNF-α and IL-2). Tumor-induced-CD8+ Treg cells could also directly modulate activation and function of immune cells. CD8+ Treg cells may play a role in promoting imbalance of the immune system in tumor growth. These immune-tolerance mechanisms may also be exploited by cancer cells to achieve immune escape, which becomes more pronounced with tumor formation, progression and metastasis. CTLA-4, cytotoxic T-lymphocyte associated protein 4; HIF1α, hypoxia-inducible factor 1α; IL, interleukin; MAPK, mitogen-activated protein kinase; mTORC1, mammalian target of rapamycin complex 1; OC, ovarian cancer; TGF-β, transforming growth factor β;TNF-α, tumor necrosis factor α;Treg, regulatory T
